SBML model, repository Nathaniel-Wolff/qspio-mkras-vax: Immune Oncology Model (part 4 of 7)

184. Reaction_184: CD80m [syn_CD8_APC] + CD80m [syn_CD8_APC] <=> CD80 [syn_CD8_APC]
   rate = (mw00c4a0ce_1e69_4a07_ada5_6d9b5408c400 * mw1921dcbe_bf59_4662_b012_2aaa16230378 * mw1921dcbe_bf59_4662_b012_2aaa16230378 - mwe7e35016_4ac7_4c9d_bea8_217cb43a967e * mwa9aa8c13_5c03_4861_8c1b_a2fe1718a8c3) * mwe9206054_4192_4501_97d5_0db313f1e6d9
   self-association and dissociation of CD80 monomers in synapse
185. Reaction_185: CD80m [syn_CD8_APC] + PDL1 [syn_CD8_APC] <=> PDL1_CD80 [syn_CD8_APC]
   rate = (mwf45480a6_60e5_49e8_8017_04f71b40f38d * mw1921dcbe_bf59_4662_b012_2aaa16230378 * mw32969ee0_0d34_4707_be0f_f6f8786d3543 - mw7a320f0d_84aa_4fb9_bd40_2003ec808f02 * mw8e286fd6_e85f_4d65_852d_ce4afe5eb23c) * mwe9206054_4192_4501_97d5_0db313f1e6d9
   binding and unbinding of CD80 and PDL1 in synapse
186. Reaction_186: PDL1_CD80 [syn_CD8_APC] + CD28 [syn_CD8_APC] <=> PDL1_CD80_CD28 [syn_CD8_APC]
   rate = (mw581dccc7_4799_4d31_8d15_ff45694b9eb8 * mw8e286fd6_e85f_4d65_852d_ce4afe5eb23c * mw18bd1e0c_698e_4e64_98d8_a0f1c490ba56 - mwc3317a01_fe17_4b0d_b8b2_53bad7e6f3b5 * mwa40ea71e_73b4_4aff_8c6b_70d14bc7c2b8) * mwe9206054_4192_4501_97d5_0db313f1e6d9
   binding and unbinding of PDL1-CD80 and CD28 in synapse
187. Reaction_187: PDL1_CD80 [syn_CD8_APC] + CTLA4 [syn_CD8_APC] <=> PDL1_CD80_CTLA4 [syn_CD8_APC]
   rate = (2 * mwbabf2829_e1ae_4753_b375_858dc8bb1a4a * mw8e286fd6_e85f_4d65_852d_ce4afe5eb23c * mw552ac5e7_d43f_468c_ad50_e7ab7f51fb4a - mw78c7199b_44fd_4986_85e0_01eb1b75c616 * mwe1e07d84_882b_4eef_993a_2dee37996978) * mwe9206054_4192_4501_97d5_0db313f1e6d9
   binding and unbinding of PDL1-CD80 and CTLA4 in synapse
188. Reaction_188: TPDL1 [syn_CD8_APC] <=> TPDL1_aPDL1 [syn_CD8_APC]
   rate = (2 * mw4b956c6b_45c8_4ea1_924b_10a5352c6e68 * mw04d23149_9a0d_4d68_a54b_c9b8668847af * mw196c1966_9382_483e_bae5_53bba40d55af / mwe608a6ed_dfdc_4999_b7df_64ba9ba47057 - mw4fcb655b_5ae0_475e_be40_5d7149fd1b93 * mw1edc0db4_9db7_4f58_9915_8cda30b3dde5) * mwe9206054_4192_4501_97d5_0db313f1e6d9
   binding and unbinding of PDL1 to aPDL1 on APC surface in synapse
189. Reaction_189: TPDL1_aPDL1 [syn_CD8_APC] + TPDL1 [syn_CD8_APC] <=> TPDL1_aPDL1_TPDL1 [syn_CD8_APC]
   rate = (mwafe30413_9b69_43c5_8ec6_3d273462944b * mw4b956c6b_45c8_4ea1_924b_10a5352c6e68 * mw04d23149_9a0d_4d68_a54b_c9b8668847af * mw1edc0db4_9db7_4f58_9915_8cda30b3dde5 - 2 * mw4fcb655b_5ae0_475e_be40_5d7149fd1b93 * mw60647a96_b5ce_4031_9fe6_039c07dc9bbb) * mwe9206054_4192_4501_97d5_0db313f1e6d9
   binding and unbinding of PDL1 to PDL1-aPDL1 on APC surface in synapse
190. Reaction_190: nCD4 [V_LN] => (nothing)
   rate = mwb9b73c88_10a9_4181_8795_b89e053d0329 * mwd759cb35_a8ef_4a31_a4cf_28bf5240d404 * mw0604a387_2977_4bd3_a220_f5ff26a7f801 * mw8df3b799_75e6_4684_b645_35b370656731
   Naive CD4 activation by mature cDC2 (MHC-II presentation gate H_P1_II, mechanistic APC kinetics)
191. Reaction_191: (nothing) => aTh
   rate = mwb9b73c88_10a9_4181_8795_b89e053d0329 * mwd759cb35_a8ef_4a31_a4cf_28bf5240d404 * mw0604a387_2977_4bd3_a220_f5ff26a7f801 * mw8df3b799_75e6_4684_b645_35b370656731 * mw78db7930_046c_43f9_94fc_c31984e9bf64 * (1 + mw1623b4f8_c693_4412_8a31_f54b6f0a2608 * mwba43aeb1_c845_4ec2_bcf3_90a4da45ec70)
   Naive CD4 -> activated Th commitment (x clone diversity). Expansion carried solely by the 2^N_aTh cascade below; the former *n_T_expansion_burst double-counted it (audit V12) and was removed, mirroring CD8.
192. Reaction_192: aTh => (nothing)
   rate = mw2298e53b_f73b_4e52_b73e_9a05010880e7 / mw0cf2dae8_6593_4666_983c_e6e92185fdb9 * mwd712a935_470e_4fb6_8963_a2008bbf8b39
   aTh cell proliferation
193. Reaction_193: (nothing) => Th [V_LN]
   rate = mw2298e53b_f73b_4e52_b73e_9a05010880e7 / mw0cf2dae8_6593_4666_983c_e6e92185fdb9 * 2^mw0cf2dae8_6593_4666_983c_e6e92185fdb9 * mwd712a935_470e_4fb6_8963_a2008bbf8b39
   aTh cell proliferation
194. Reaction_194: Th [V_T] => Treg [V_T]
   rate = mw059a6da5_44ed_419b_9333_a06f7c9fe7d2 * mw208a5674_dcd4_4819_bdff_7ea0a209fe30 * mw756bf6c3_372f_49c0_911a_e00bbe89d3f0 * (1 + mwd3fef4fb_11a3_472f_ad91_61e4b17d2bb7 * mw2796ff5b_608b_4ac7_af28_08e64a25ecc0)
   Differentiation between Treg and Th Cells
195. Reaction_195: Th [V_C] => (nothing)
   rate = mwdbeb993e_8e67_4e1b_a24a_1be45ed5ecd2 * mw5867c068_69db_4bcc_8433_37fc0c0daeb5
   T cell death in the central compartment
196. Reaction_196: Th [V_P] => (nothing)
   rate = mwdbeb993e_8e67_4e1b_a24a_1be45ed5ecd2 * mw42e47663_3a2f_4610_a785_f7725872c29b
   T cell death in the peripheral compartment
197. Reaction_197: Th [V_LN] => (nothing)
   rate = mwdbeb993e_8e67_4e1b_a24a_1be45ed5ecd2 * mw52a3c349_20cd_4c4b_9c03_c898dc5c1d82
   T cell death in the lymph node compartment
198. Reaction_198: Th [V_T] => Th_exh
   rate = mwb0cb3ae4_dc4d_44a2_9336_a2a4f65b8b29 * mw208a5674_dcd4_4819_bdff_7ea0a209fe30 * mw0437334f_b583_45ed_91ca_2ba10e33bb97 / (mw0437334f_b583_45ed_91ca_2ba10e33bb97 + mw73b279d2_4e0a_4f0b_a02f_305e6124324b + mwcd72394b_81c8_40bc_9136_42237090f102) * (1 - mw71b6642c_ab51_420d_b585_e42a8d4fc242 / (mw890bb2b7_15a5_497a_a3dd_876e074f6b15 * mw17b20b77_5482_4e77_94bb_38244168aa38 + mwcd72394b_81c8_40bc_9136_42237090f102))
   Baseline Th exhaustion from chronic antigen exposure (niche-capped inflow: shuts off as Th_exh reservoir fills, mirrors CD8 gateway)
199. Reaction_199: Th [V_T] => Th_exh
   rate = mwb0f7066e_fa9b_4287_8b85_33832e8092ff * mw208a5674_dcd4_4819_bdff_7ea0a209fe30 * mw38b5285c_fc32_446e_9055_2070a6c4e66f * (1 - mw71b6642c_ab51_420d_b585_e42a8d4fc242 / (mw890bb2b7_15a5_497a_a3dd_876e074f6b15 * mw17b20b77_5482_4e77_94bb_38244168aa38 + mwcd72394b_81c8_40bc_9136_42237090f102))
   Th exhaustion driven by TGFβ (cell-specific EC50 via H_TGFb_Th_exh; niche-capped inflow, mirrors CD8 gateway)
200. Reaction_200: Th [V_T] => Th_exh
   rate = mw1888e430_76c2_48a4_b0c0_cf6e1bf9adce * mw208a5674_dcd4_4819_bdff_7ea0a209fe30 * mw8039ec29_4246_44f2_a00a_aee3a5af34cb / (mw0437334f_b583_45ed_91ca_2ba10e33bb97^2 + mw8039ec29_4246_44f2_a00a_aee3a5af34cb) * (1 - mw71b6642c_ab51_420d_b585_e42a8d4fc242 / (mw890bb2b7_15a5_497a_a3dd_876e074f6b15 * mw17b20b77_5482_4e77_94bb_38244168aa38 + mwcd72394b_81c8_40bc_9136_42237090f102))
   Th clearance upon antigen clearance (niche-capped inflow)
201. Reaction_201: Th_exh => Th [V_T]
   rate = mw1594a693_94c0_499a_9a39_39801c3b5e00 * mw71b6642c_ab51_420d_b585_e42a8d4fc242
   Constitutive exhausted-Th -> functional-Th reflux (homeostatic replenishment; breaks the Th collapse so rho_Th_max binds)
202. Reaction_202: Th [V_C] => Th [V_P]
   rate = mwf3781af7_2ffd_4b2b_89ab_63d13962ce03 * mw5867c068_69db_4bcc_8433_37fc0c0daeb5
   T cell transport into the peripheral compartment
203. Reaction_203: Th [V_P] => Th [V_C]
   rate = mw5a3621a4_2694_4a60_8d65_80d173cb9ca6 * mw42e47663_3a2f_4610_a785_f7725872c29b
   T cell transport out of the peripheral compartment
204. Reaction_204: Th [V_C] => Th [V_T]
   rate = mw1185573f_505b_4649_a0f1_2781392004b1 * mw17b20b77_5482_4e77_94bb_38244168aa38 * mw5867c068_69db_4bcc_8433_37fc0c0daeb5 * mw0437334f_b583_45ed_91ca_2ba10e33bb97^2 / (mw0437334f_b583_45ed_91ca_2ba10e33bb97^2 + mw8039ec29_4246_44f2_a00a_aee3a5af34cb) * (1 - mw6b0e801b_b982_4dfc_8885_31589a55ff1c) * mw0c97758d_409a_4013_b7e5_55dac1de01f9
   T cell transport into the tumor compartment (reduced by CXCL12-mediated exclusion; vascular-access gated H_vasc)
205. Reaction_205: Th [V_LN] => Th [V_C]
   rate = mw5af70b2f_f560_49ee_87bb_10f23f81d38b * mw52a3c349_20cd_4c4b_9c03_c898dc5c1d82
   T cell transport out of the lymph node compartment
206. Reaction_206: (nothing) => Th [V_T]
   rate = mwe5ebd72c_b6d3_46e7_a0a6_154e53d60a4a * mw208a5674_dcd4_4819_bdff_7ea0a209fe30 / (1 + mw208a5674_dcd4_4819_bdff_7ea0a209fe30 / (mw0f924d14_52e0_4c2a_adc3_9c7ef9c6e420 * mw17b20b77_5482_4e77_94bb_38244168aa38 + mwcd72394b_81c8_40bc_9136_42237090f102))
   Tumor-local Th renewal, SATURATING in density (rho_Th_max*V_T is the half-saturation density, NOT a hard ceiling). Reformulated 2026-07-13 from the logistic k_pro*Th*(1 - Th/cap) -- same defect as CD8, see notes/model/tcell_carrying_capacity_inversion.md: unclamped, so above the cap the reaction became a quadratic sink scaling with k_Th_pro_tumor, inverting the response. Th sits at ~1.1x the cap at d21 under GVAX (submodel-anchored theta), i.e. right on the sign flip. The saturating form is monotone in k_pro and influx at every density. Bounded by k_CD4_death (restored 2026-06-22), not by the cap. The CD8-inflammation Hill (alpha_Th_cap, route-2) was retired 2026-06-22. k_Th_pro_tumor keeps its Ki67 anchor. Mechanism-specific losses: Th->Treg conversion, Th->Th_exh exhaustion, Th_exh death
207. Reaction_207: Th [V_T] => (nothing)
   rate = mwdbeb993e_8e67_4e1b_a24a_1be45ed5ecd2 * mw208a5674_dcd4_4819_bdff_7ea0a209fe30
   Tumor-local homeostatic Th death (apoptosis; restored 2026-06-22). Distinct from exhaustion/conversion; sets the influx/turnover balance level with the trafficking + seed influx.
208. Reaction_208: (nothing) => Th [V_T]
   rate = mw8bee1e9e_a495_480f_85c4_6e0d50083e81 * mw17b20b77_5482_4e77_94bb_38244168aa38 * mw0437334f_b583_45ed_91ca_2ba10e33bb97^2 / (mw0437334f_b583_45ed_91ca_2ba10e33bb97^2 + mw8039ec29_4246_44f2_a00a_aee3a5af34cb)
   Baseline tumor-immunosurveillance CD4 Th seeding (cancer-gated effector floor; analog of k_CD8_seed; prevents unphysical live-Th zero-collapse so cd4_helper_density / cd4_pct stop cratering)
209. Reaction_209: (nothing) => IFNg [V_T]
   rate = mw4531ba15_4199_4b59_83b8_7cc99693d2d4 * mw6d420699_f54b_433b_95b5_b095e9f17d26
   IFNg secretion from CD8 T cells in tumor (clone-specific effectors)
210. Reaction_210: (nothing) => IFNg [V_T]
   rate = mw45e47f09_fe72_4d69_956f_fabd4dac1aa1 * mw208a5674_dcd4_4819_bdff_7ea0a209fe30
   IFNg secretion from Th cells in tumor (clone-specific effectors)
211. Reaction_211: (nothing) => IFNg [V_LN]
   rate = mw4531ba15_4199_4b59_83b8_7cc99693d2d4 * mw55243d89_7e0b_4336_8b2a_361ec7d0c33d
   IFNg secretion from CD8 effector T cells in the lymph node
212. Reaction_212: (nothing) => IFNg [V_LN]
   rate = mw45e47f09_fe72_4d69_956f_fabd4dac1aa1 * mw52a3c349_20cd_4c4b_9c03_c898dc5c1d82
   IFNg secretion from Th effector T cells in the lymph node
213. Reaction_213: IFNg [V_T] => (nothing)
   rate = mw810e70f7_fec4_4987_84c5_461a0740ec54 * mw5ffe98ac_f502_4cb2_9396_4465d7af91f5 * mw17b20b77_5482_4e77_94bb_38244168aa38
   IFNg degradation in tumor
214. Reaction_214: IFNg [V_LN] => (nothing)
   rate = mw810e70f7_fec4_4987_84c5_461a0740ec54 * mwa2d866f5_117a_4aaf_9469_de4a81d00fce * mw69a8fc95_a460_4cf2_aa8f_08e82e8a71d0
   IFNg degradation in lymph node (mechanism #9)
215. Reaction_215: (nothing) => TGFb
   rate = mwd2776d6a_0da1_4b7a_ab25_c2217d05e73b * mw598c696c_fc0a_4fd4_b098_08b2c4584b39 * mw706288de_4f3c_4f10_86b1_d6b3f096b733 * mw17b20b77_5482_4e77_94bb_38244168aa38
   Bioactive TGFb baseline production by PDAC cancer cells (scaled by f_active_TGFb).
216. Reaction_216: TGFb => (nothing)
   rate = mwd2776d6a_0da1_4b7a_ab25_c2217d05e73b * mwe2b4be54_458f_43c3_9c95_eb501a93b6f2 * mw17b20b77_5482_4e77_94bb_38244168aa38
   First-order TGFb degradation (acts on the full bioactive TGFb pool: baseline + Treg + myCAF secretion).
217. Reaction_217: (nothing) => TGFb
   rate = mw598c696c_fc0a_4fd4_b098_08b2c4584b39 * mwba7533b8_294e_4668_91ce_dabc2466dec5 * mwf51ffa5c_d490_4e75_87b5_e49121af977f
   Bioactive TGFb secretion by Tregs in tumor (scaled by f_active_TGFb).
218. Reaction_218: (nothing) => CCL2
   rate = mwb8a7164e_f14a_4786_af5c_e89eaba407ec * mw0437334f_b583_45ed_91ca_2ba10e33bb97
   CCL2 secretion by cancer cells (C_total); MDSC contribution not modeled
219. Reaction_219: CCL2 => (nothing)
   rate = mw9d9f17b6_1f38_499d_9ea6_863baf342253 * mwe5370024_3371_4e6c_9233_b6738f9fa2d3 * mw17b20b77_5482_4e77_94bb_38244168aa38
   CCL2 degradation
220. Reaction_220: (nothing) => MDSC
   rate = mw3ffb46bc_aac6_447d_a559_30bc46f5bde4 * mw17b20b77_5482_4e77_94bb_38244168aa38 * mwe5370024_3371_4e6c_9233_b6738f9fa2d3 / (mwe5370024_3371_4e6c_9233_b6738f9fa2d3 + mwd2f7f142_21b6_4fe0_b18f_d9bc8a5bb79e) * (1 + mw1491c89f_0801_45a1_b7e7_e049c85a696b) * mw0c97758d_409a_4013_b7e5_55dac1de01f9
   Recruitment of MDSC to tumor (enhanced by IL-6; vascular-access gated H_vasc)
221. Reaction_221: MDSC => (nothing)
   rate = mwe0ac21d7_9558_4bda_9253_472afe5f0765 * mwec1d16d2_4fe6_435a_b38f_d56d5f42f8ed
   MDSC death in the tumor compartment
222. Reaction_222: MDSC => (nothing)
   rate = mw1888e430_76c2_48a4_b0c0_cf6e1bf9adce * mwec1d16d2_4fe6_435a_b38f_d56d5f42f8ed * mw8039ec29_4246_44f2_a00a_aee3a5af34cb / (mw0437334f_b583_45ed_91ca_2ba10e33bb97^2 + mw8039ec29_4246_44f2_a00a_aee3a5af34cb)
   MDSC death upon tumor eradication
223. Reaction_223: NO => (nothing)
   rate = mwd6374b7e_37f3_45c3_b751_35bc72b4bd3e * mwd85cf484_2d2b_437b_b96c_ed619b779fba * mw17b20b77_5482_4e77_94bb_38244168aa38
   NO degradation
224. Reaction_224: ArgI => (nothing)
   rate = mwdc1c9dfa_afd7_44aa_be2c_b92940720b25 * mw8f6b1b01_e606_4714_9999_c80fd6060698 * mw17b20b77_5482_4e77_94bb_38244168aa38
   ArgI degradation
225. Reaction_225: (nothing) => NO
   rate = mw91e9b1ef_f973_43a1_a7a0_55d186820af3 * mwec1d16d2_4fe6_435a_b38f_d56d5f42f8ed
   NO secretion from MDSC
226. Reaction_226: (nothing) => ArgI
   rate = mwaec78938_85fe_439b_ae2f_7c8c236b4e66 * mwec1d16d2_4fe6_435a_b38f_d56d5f42f8ed
   ArgI secretion from MDSC
227. Reaction_227: (nothing) => VEGF
   rate = mw6854af87_ee42_4753_b8c3_15466a5ab761 * mw0e44cd9c_d37d_4fd4_b4d0_8201e460d534
   Secretion of angiogenic factor by macrophage in tumor
228. Reaction_228: (nothing) => Mac_M1
   rate = mwb962bc25_dab5_48f3_a88c_cf90bbb37ba3 * mw17b20b77_5482_4e77_94bb_38244168aa38 * mwe5370024_3371_4e6c_9233_b6738f9fa2d3 / (mwe5370024_3371_4e6c_9233_b6738f9fa2d3 + mwd2f7f142_21b6_4fe0_b18f_d9bc8a5bb79e) * mw0c97758d_409a_4013_b7e5_55dac1de01f9 * (1 - (mw46f59587_50a2_4436_88b8_96cfe271a4ee + mw0e44cd9c_d37d_4fd4_b4d0_8201e460d534) / (mw8f85b818_ed1c_41cd_9f3b_6c1b5dcfe5ae * mw17b20b77_5482_4e77_94bb_38244168aa38 + mwcd72394b_81c8_40bc_9136_42237090f102))
   Recruitment of CCL2-attracted monocytes seeding as M1 (vascular-access gated H_vasc; density-capped at the rho_Mac_max niche ceiling). M2-like TAMs form downstream via M1->M2 polarization.
229. Reaction_229: Mac_M1 => (nothing)
   rate = mw1888e430_76c2_48a4_b0c0_cf6e1bf9adce * mw46f59587_50a2_4436_88b8_96cfe271a4ee * mw8039ec29_4246_44f2_a00a_aee3a5af34cb / (mw0437334f_b583_45ed_91ca_2ba10e33bb97^2 + mw8039ec29_4246_44f2_a00a_aee3a5af34cb)
   Macrophage death upon tumor eradication
230. Reaction_230: Mac_M2 => (nothing)
   rate = mw1888e430_76c2_48a4_b0c0_cf6e1bf9adce * mw0e44cd9c_d37d_4fd4_b4d0_8201e460d534 * mw8039ec29_4246_44f2_a00a_aee3a5af34cb / (mw0437334f_b583_45ed_91ca_2ba10e33bb97^2 + mw8039ec29_4246_44f2_a00a_aee3a5af34cb)
   Macrophage death upon tumor eradication
231. Reaction_231: Mac_M1 => (nothing)
   rate = mwe9848e06_3b08_4a14_87c8_f1fb11359203 * mw46f59587_50a2_4436_88b8_96cfe271a4ee
   Death of macrophage in tumor
232. Reaction_232: Mac_M2 => (nothing)
   rate = mwe9848e06_3b08_4a14_87c8_f1fb11359203 * mw0e44cd9c_d37d_4fd4_b4d0_8201e460d534
   Death of macrophage in tumor
233. Reaction_233: (nothing) => IL12
   rate = mwbebbc39d_0a0a_4651_97e5_7d1b17a66dad * mwfe1c003e_a6da_4c6d_aa16_da67b767ae69
   Secretion of IL-12 by mature cDC1 in the tumor
234. Reaction_234: (nothing) => IL12
   rate = mweb87894e_0184_4530_b4ea_6fa9e2e1e3c6 * mw46f59587_50a2_4436_88b8_96cfe271a4ee
   Secretion of IL-12 by macrophage in tumor
235. Reaction_235: IL12 => (nothing)
   rate = mwf1ccb5be_184f_43e5_89d0_334df29756b6 * mwbb88bbbe_a6c0_4587_9a20_48c8ae47413e * mw17b20b77_5482_4e77_94bb_38244168aa38
   Degradation of IL-12 in tumor
236. Reaction_236: (nothing) => TGFb
   rate = mw598c696c_fc0a_4fd4_b098_08b2c4584b39 * mw85d8f578_2a56_48f5_a84e_8cff9f119a43 * mw0e44cd9c_d37d_4fd4_b4d0_8201e460d534
   Bioactive TGFb secretion by M2 macrophages (scaled by f_active_TGFb).
237. Reaction_237: (nothing) => IL10
   rate = mwbf79f709_eef6_40df_854d_9abc93894a56 * mw0e44cd9c_d37d_4fd4_b4d0_8201e460d534
   Secretion of IL-10 by macrophage in tumor
238. Reaction_238: (nothing) => ArgI
   rate = mwaec78938_85fe_439b_ae2f_7c8c236b4e66 * mw0e44cd9c_d37d_4fd4_b4d0_8201e460d534
   Arginase-I secretion by M2 TAMs (direct CD8 suppression via the shared V_T.ArgI pool; mechanism #7 cA-M3). Per-cell rate reused from MDSC k_ArgI_sec.
239. Reaction_239: (nothing) => IL10
   rate = mwd2b2c4eb_ff09_432f_be41_903b96fda378 * mwf51ffa5c_d490_4e75_87b5_e49121af977f
   IL-10 secretion by Tregs (Pan 2025 DOI:10.3389/fimmu.2025.1582305)
240. Reaction_240: (nothing) => IL10
   rate = mw30acce29_3249_45a6_aa20_c2cebf260e78 * mwec1d16d2_4fe6_435a_b38f_d56d5f42f8ed
   IL-10 secretion by MDSCs (Pan 2025 DOI:10.3389/fimmu.2025.1582305)
241. Reaction_241: IL10 => (nothing)
   rate = mwafa5bf6c_3ba7_430b_a2f5_2d163ac715a6 * mw4517b005_97d7_4b59_b355_7245a71c3f3e * mw17b20b77_5482_4e77_94bb_38244168aa38
   Degradation of IL-10 in tumor
242. Reaction_242: Mac_M1 => Mac_M2
   rate = mw4ad38667_3cf9_440e_9855_c6288011f5e6 * mw46f59587_50a2_4436_88b8_96cfe271a4ee * mwdaae9381_6750_40e5_85d4_306a17279bb6
   M1 to M2 macrophage polarization (averaged Hill drive phi_M2_skew over TGFb, IL-10, IL-6 — max rate at k_M2_pol when all three are saturated).
243. Reaction_243: Mac_M2 => Mac_M1
   rate = mw9f8a0ce2_7a57_4d0f_be4c_69cd167ffba3 * mw0e44cd9c_d37d_4fd4_b4d0_8201e460d534 * (1 - (1 - mwbb88bbbe_a6c0_4587_9a20_48c8ae47413e / (mwbb88bbbe_a6c0_4587_9a20_48c8ae47413e + mwdccccdf8_bddd_407c_bcb2_7dc7d55711fb)) * max(0, 1 - mw6cd49b7c_4427_466e_883a_5396b27a8b76 * mw5ffe98ac_f502_4cb2_9396_4465d7af91f5))
   M2 to M1 macrophage polarization in tumor (IL-12 Hill + IFNg linear sub-saturating - OR logic, max rate capped at k_M1_pol)
244. Reaction_244: (nothing) => PDL1 [syn_M_C]
   rate = mw51c354ce_cd9a_4247_9ced_1774cfb39811 * mw5ffe98ac_f502_4cb2_9396_4465d7af91f5 / (mw5ffe98ac_f502_4cb2_9396_4465d7af91f5 + mw55ddebba_d132_4962_b992_d4ef37de8787) * (1 - mwddbb3aff_fcb4_49d6_ae4e_0634fc055c11 / (mwa1822b80_4149_4f23_9892_c4cdbb2569e2 * mw9e70b696_655b_4343_9d2f_d2a2f16f34e0 / mwe6f9a807_204e_481f_9a63_10677bddec1d))
   Translocation of PDL1 between cell surface and cytoplasm
245. Reaction_245: (nothing) => PDL2 [syn_M_C]
   rate = mw51c354ce_cd9a_4247_9ced_1774cfb39811 * mwd088147c_0fe3_41a8_9ae8_bd1013974088 * mw5ffe98ac_f502_4cb2_9396_4465d7af91f5 / (mw5ffe98ac_f502_4cb2_9396_4465d7af91f5 + mw55ddebba_d132_4962_b992_d4ef37de8787) * (1 - mw186eef2d_48e8_45d1_a0f4_30b749c3d0b3 / (mwa1822b80_4149_4f23_9892_c4cdbb2569e2 * mw9e70b696_655b_4343_9d2f_d2a2f16f34e0 / mwe6f9a807_204e_481f_9a63_10677bddec1d * mwd088147c_0fe3_41a8_9ae8_bd1013974088))
   Translocation of PDL2 between cell surface and cytoplasm
246. Reaction_246: (nothing) => PDL1 [syn_M_C]
   rate = mw0195053d_3eaf_43ff_af17_cb4b2187d4e0 * (mwa1822b80_4149_4f23_9892_c4cdbb2569e2 / mwe6f9a807_204e_481f_9a63_10677bddec1d - mwddbb3aff_fcb4_49d6_ae4e_0634fc055c11) * mw2470d863_eb84_4824_84f9_697aa8dd0881
   Translocation of PDL1 between cell surface and cytoplasm
247. Reaction_247: (nothing) => PDL2 [syn_M_C]
   rate = mw0195053d_3eaf_43ff_af17_cb4b2187d4e0 * (mwa1822b80_4149_4f23_9892_c4cdbb2569e2 / mwe6f9a807_204e_481f_9a63_10677bddec1d * mwd088147c_0fe3_41a8_9ae8_bd1013974088 - mw186eef2d_48e8_45d1_a0f4_30b749c3d0b3) * mw2470d863_eb84_4824_84f9_697aa8dd0881
   Translocation of PDL2 between cell surface and cytoplasm
248. Reaction_248: CD47 + SIRPa <=> CD47_SIRPa
   rate = (mw030a4077_9f54_4d5a_9307_940adbbbd4cb * mwd7809e7c_03b4_413f_93db_b9cc092a8b69 * mw88ee1367_7c69_4fbe_b002_bcbcac8a88c9 - mw0079c3d8_db0f_4556_9a24_cd1ce19fab8c * mwc830d797_0a04_4260_ad5e_06fe42bd00c4) * mw2470d863_eb84_4824_84f9_697aa8dd0881
   binding and unbinding of CD47-SIRPa in synapse
249. Reaction_249: PD1 [syn_M_C] + PDL1 [syn_M_C] <=> PD1_PDL1 [syn_M_C]
   rate = (mw12b515d9_6982_4ba8_b00e_7541177922cc * mw7d502a85_55a8_4614_9fd8_19bff06865a4 * mw1a1dd6e8_dde8_4a15_b53a_b14102ffbc6c - mw346cc56c_80e4_4342_b590_e852d8af69bb * mw4b3da695_7ad7_4f3d_ae6c_4e300097c4c0) * mw2470d863_eb84_4824_84f9_697aa8dd0881
   binding and unbinding of PD1 PDL1 in synapse
250. Reaction_250: PD1 [syn_M_C] + PDL2 [syn_M_C] <=> PD1_PDL2 [syn_M_C]
   rate = (mw59f9cdac_cf7e_47d4_adb8_aec1bbc69b05 * mw7d502a85_55a8_4614_9fd8_19bff06865a4 * mwaba6be49_6205_40c0_81cd_292dd724f37b - mwb40a0b60_c5b2_4801_b1e6_586b040a59f3 * mwd0577cc2_1d8f_4a84_8473_497d8ad988f0) * mw2470d863_eb84_4824_84f9_697aa8dd0881
   binding and unbinding of PD1 PDL2 in synapse
251. Reaction_251: PD1 [syn_M_C] <=> PD1_aPD1 [syn_M_C]
   rate = (2 * mw958df627_7679_4eb2_a945_89a6324d9df2 * mw7d502a85_55a8_4614_9fd8_19bff06865a4 * mw28e6fda8_e764_4cff_bfd5_7c58835e6153 / mwf36ccd22_48a2_4de5_9c94_ede19943c114 - mw351eec77_4f55_44d9_95c0_3428f9c7df6e * mw7f921abd_d7c9_4440_b6b5_c9d8007abf6d) * mw2470d863_eb84_4824_84f9_697aa8dd0881
   binding and unbinding of PD1 to aPD1 on macrophage surface in synapse
252. Reaction_252: PD1_aPD1 [syn_M_C] + PD1 [syn_M_C] <=> PD1_aPD1_PD1 [syn_M_C]
   rate = (mwc2d1e222_f62b_4379_b611_e70eebbaa457 * mw958df627_7679_4eb2_a945_89a6324d9df2 * mw7d502a85_55a8_4614_9fd8_19bff06865a4 * mw7f921abd_d7c9_4440_b6b5_c9d8007abf6d - 2 * mw351eec77_4f55_44d9_95c0_3428f9c7df6e * mw35aa1515_8875_4a01_9f8c_4d5108513540) * mw2470d863_eb84_4824_84f9_697aa8dd0881
   binding and unbinding of PD1 to PD1-aPD1 on macrophage surface in synapse
253. Reaction_253: PDL1 [syn_M_C] <=> PDL1_aPDL1 [syn_M_C]
   rate = (2 * mw4b956c6b_45c8_4ea1_924b_10a5352c6e68 * mw1a1dd6e8_dde8_4a15_b53a_b14102ffbc6c * mw61f5605b_2662_4cef_9933_cda3f7e0e2ec / mwb614b1ff_9fa9_4653_9f06_0fe15cb0e20f - mw4fcb655b_5ae0_475e_be40_5d7149fd1b93 * mwfd3c51b8_6fb9_4b8d_b15d_0544e09bab17) * mw2470d863_eb84_4824_84f9_697aa8dd0881
   binding and unbinding of PDL1 to aPDL1 on C1 surface in synapse
254. Reaction_254: PDL1_aPDL1 [syn_M_C] + PDL1 [syn_M_C] <=> PDL1_aPDL1_PDL1 [syn_M_C]
   rate = (mwafe30413_9b69_43c5_8ec6_3d273462944b * mw4b956c6b_45c8_4ea1_924b_10a5352c6e68 * mw1a1dd6e8_dde8_4a15_b53a_b14102ffbc6c * mwfd3c51b8_6fb9_4b8d_b15d_0544e09bab17 - 2 * mw4fcb655b_5ae0_475e_be40_5d7149fd1b93 * mw96b12a68_5622_4def_990c_b8669edebe63) * mw2470d863_eb84_4824_84f9_697aa8dd0881
   binding and unbinding of PDL1 to PDL1-aPDL1 on cancer cell surface in synapse
255. Reaction_255: CD80m [syn_M_C] + CD80m [syn_M_C] <=> CD80 [syn_M_C]
   rate = (mw00c4a0ce_1e69_4a07_ada5_6d9b5408c400 * mwfad47be5_0489_48d8_bbc0_9ba15fefa007 * mwfad47be5_0489_48d8_bbc0_9ba15fefa007 - mwe7e35016_4ac7_4c9d_bea8_217cb43a967e * mwe9dc172f_1118_43c0_ae69_8300fa58c3c6) * mw2470d863_eb84_4824_84f9_697aa8dd0881
   self-association and dissociation of CD80 monomers in synapse
256. Reaction_256: CD80m [syn_M_C] + PDL1 [syn_M_C] <=> PDL1_CD80 [syn_M_C]
   rate = (mwf45480a6_60e5_49e8_8017_04f71b40f38d * mwfad47be5_0489_48d8_bbc0_9ba15fefa007 * mw1a1dd6e8_dde8_4a15_b53a_b14102ffbc6c - mw7a320f0d_84aa_4fb9_bd40_2003ec808f02 * mw115df3c4_6b81_46c7_af76_cf1ddae85f47) * mw2470d863_eb84_4824_84f9_697aa8dd0881
   binding and unbinding of CD80 and PDL1 in synapse
257. Reaction_257: C1 => C_x
   rate = mw6ffc981b_69a9_4b54_88e7_b7c4d80d5309 * mw0c5ae135_8e9b_4e40_8c7f_cffeafb74ffb * mw46f59587_50a2_4436_88b8_96cfe271a4ee / (mw46f59587_50a2_4436_88b8_96cfe271a4ee + mw79b1549a_ddbd_445e_ab9d_c6a007269cd6 * mw0437334f_b583_45ed_91ca_2ba10e33bb97 + mwcd72394b_81c8_40bc_9136_42237090f102) * (1 - mwcb844e4b_6253_4e35_a2bb_9e488fa95d7c) * (1 - mw7a540062_4008_4602_a8aa_3eab250b427d)
   M1 macrophage-mediated killing of cancer cell
258. Reaction_258: (nothing) => TGFb
   rate = mw598c696c_fc0a_4fd4_b098_08b2c4584b39 * mwbc93122a_d475_490c_910c_bc9d1c4c7347 * mw7d63d6f6_8717_4940_adb3_14c4395c47f1
   Bioactive TGFb secretion by myCAFs (scaled by f_active_TGFb).
259. Reaction_259: (nothing) => qPSC
   rate = mw94d73d8e_0c06_4f19_ae21_57451e81c9b6 * mw17b20b77_5482_4e77_94bb_38244168aa38 * (mwa0b813d0_ab48_45a2_b129_f50e7fef48ec - mw8ce20c26_9809_40e3_9dd7_01440e1c9bb6 / mw17b20b77_5482_4e77_94bb_38244168aa38) / mwa0b813d0_ab48_45a2_b129_f50e7fef48ec
   Encounter resident PSCs as tumor expands into pancreas
260. Reaction_260: qPSC => myCAF
   rate = mw54617f13_5cc2_4e14_b608_94c4fee3011e * mw8ce20c26_9809_40e3_9dd7_01440e1c9bb6 * mwe2b4be54_458f_43c3_9c95_eb501a93b6f2 / (mw21d11ef7_96ec_4fe4_9185_d8594c0d0a5b + mwe2b4be54_458f_43c3_9c95_eb501a93b6f2)
   PSC activation to myCAF (TGFb-driven, Biffi 2019)
261. Reaction_261: qPSC => iCAF
   rate = mwf9202003_dfad_4337_a328_4fb677eee7b2 * mw8ce20c26_9809_40e3_9dd7_01440e1c9bb6 * mw2d83e469_9248_4c9f_8989_7975405f45a6 * (1 + mwf80dc34c_763e_46a0_98e9_02c0f26ee00f * mwd0a01b0f_762f_4410_beca_f1b55c7682c5)
   PSC activation to iCAF (IL-1-driven + IL-6 feedback)
262. Reaction_262: qPSC => apCAF
   rate = mwebc3a886_8a0d_440b_8a1d_50f88ce47424 * mw8ce20c26_9809_40e3_9dd7_01440e1c9bb6
   PSC activation to apCAF (constitutive low rate, Elyada 2019)
263. Reaction_263: iCAF => myCAF
   rate = mw42ac61cb_6d50_441d_9d4c_025e924fcad2 * mwc389aac0_969d_44c4_8f93_550397c9b65c * mwe2b4be54_458f_43c3_9c95_eb501a93b6f2 / (mw21d11ef7_96ec_4fe4_9185_d8594c0d0a5b + mwe2b4be54_458f_43c3_9c95_eb501a93b6f2)
   iCAF->myCAF interconversion (TGFb-driven plasticity)
264. Reaction_264: myCAF => iCAF
   rate = mw7eae0d4d_e9f0_449e_961d_871e8671d23e * mw7d63d6f6_8717_4940_adb3_14c4395c47f1 * mw2d83e469_9248_4c9f_8989_7975405f45a6 * (1 + mwf80dc34c_763e_46a0_98e9_02c0f26ee00f * mwd0a01b0f_762f_4410_beca_f1b55c7682c5)
   myCAF->iCAF interconversion (IL-1-driven + IL-6 feedback)
265. Reaction_265: (nothing) => myCAF
   rate = mw3c22027e_15b7_4f64_a5ab_40593fc84f77 * mw7d63d6f6_8717_4940_adb3_14c4395c47f1 * (1 - mw7d63d6f6_8717_4940_adb3_14c4395c47f1 / ((1 - mw92b41cff_ad4a_4e02_9e9f_2fec2e90b928) * (1 - mw93fe1b15_fd73_4365_a167_6eec8a6ee005) * (mw080a94ce_6a94_43c7_a0b4_69cad074578a * mw0437334f_b583_45ed_91ca_2ba10e33bb97 + mwa73f6119_5219_46b6_a0e9_f62e23f01891 * mw0c436822_fdab_457c_b536_3ed7c41e2c71) + mwcd72394b_81c8_40bc_9136_42237090f102))
   myCAF proliferation: logistic on subtype-partitioned cap (stick-breaking simplex)
266. Reaction_266: (nothing) => iCAF
   rate = mw0909b5ed_4969_4f6f_a6c9_d89835bd4f65 * mwc389aac0_969d_44c4_8f93_550397c9b65c * (1 - mwc389aac0_969d_44c4_8f93_550397c9b65c / ((1 - mw92b41cff_ad4a_4e02_9e9f_2fec2e90b928) * mw93fe1b15_fd73_4365_a167_6eec8a6ee005 * (mw080a94ce_6a94_43c7_a0b4_69cad074578a * mw0437334f_b583_45ed_91ca_2ba10e33bb97 + mwa73f6119_5219_46b6_a0e9_f62e23f01891 * mw0c436822_fdab_457c_b536_3ed7c41e2c71) + mwcd72394b_81c8_40bc_9136_42237090f102))
   iCAF proliferation: logistic on subtype-partitioned cap (stick-breaking simplex)
267. Reaction_267: (nothing) => apCAF
   rate = mw8e26d46c_4c83_468d_9c86_f5350ae7043a * mw4a18fb8a_e2ea_4374_ac90_97804f40e2f7 * (1 - mw4a18fb8a_e2ea_4374_ac90_97804f40e2f7 / (mw92b41cff_ad4a_4e02_9e9f_2fec2e90b928 * (mw080a94ce_6a94_43c7_a0b4_69cad074578a * mw0437334f_b583_45ed_91ca_2ba10e33bb97 + mwa73f6119_5219_46b6_a0e9_f62e23f01891 * mw0c436822_fdab_457c_b536_3ed7c41e2c71) + mwcd72394b_81c8_40bc_9136_42237090f102))
   apCAF proliferation: logistic on subtype-partitioned cap (stick-breaking simplex; Elyada 2019)
268. Reaction_268: qPSC => (nothing)
   rate = mw1888e430_76c2_48a4_b0c0_cf6e1bf9adce * mw8ce20c26_9809_40e3_9dd7_01440e1c9bb6 * mw8039ec29_4246_44f2_a00a_aee3a5af34cb / (mw0437334f_b583_45ed_91ca_2ba10e33bb97^2 + mw8039ec29_4246_44f2_a00a_aee3a5af34cb)
   qPSC clearance upon tumor eradication